Caption: The kynurenine pathway generates immune modulatory agents, but it also supplies Quin to be directed to NAD+synthesis in cells of the immune system. Regulation of the enzyme QPRT controls the flow of kynurenine pathway metabolism to NAD+. Increased NAD+ demand during inflammation and infection is driven by a number of cellular actions including energy derivation, the respiratory burst, and cellular redox homeostasis. In addition, there are a number of enzymatic reactions that use NAD+ as cosubstrate, and these reactions consume NAD+. These include the PARP reaction for DNA repair (poly-ADP ribosylation) and mono-ADP ribosylases, such as tankerases TNKS1 and 2. Increased NAD+ demand may also come from infections by bacteria that employ NAD+ hydrolases to deprive phagocytes of intracellular NAD+. NAD+ is also consumed by the NAD+-dependent deacetylases known as sirtuins, which regulate metabolism. Certain host enzymes/receptors also have NAD+ hydrolase activity including CD38 and CD157, which are ADP-ribosyl cyclases and hydrolases.
Paper: Quinolinate as a Marker for Kynurenine Metabolite Formation and the Unresolved Question of NAD+ Synthesis During Inflammation and Infection. John R. Moffett, et al. Front Immunol. 2020;11:31. PMC7047773, F13
Pathway figure: Kynurenine pathway generates immune modulatory agents, but it also supplies Quin to be directed to NAD+synthesis in cells of the immune system
